Curated chemical-gene interactions, Comparative Toxicogenomics Database
Organism: Homo sapiens

The compound binds to protein:
- CES1 (PMID 9311626)

Interactions in context:
- ACHE protein results in increased chemical synthesis of the compound (PMID 30080993)
- ACHE protein results in increased degradation of the compound (PMID 30080993)
- [ACHE protein results in increased degradation of the compound] which results in increased chemical synthesis of Morphine (PMID 30080993)
- [ACHE protein results in increased metabolism of Heroin] which results in increased chemical synthesis of the compound (PMID 30080993)
- BCHE protein results in increased chemical synthesis of the compound (PMID 30080993)
- BCHE protein results in increased degradation of the compound (PMID 30080993)
- [BCHE protein results in increased degradation of the compound] which results in increased chemical synthesis of Morphine (PMID 30080993)
- [BCHE protein results in increased metabolism of Heroin] which results in increased chemical synthesis of the compound (PMID 30080993)
- CES1 protein results in increased chemical synthesis of the compound (PMID 8930175, 9311626)
- Cocaine inhibits the reaction [CES1 protein results in increased chemical synthesis of the compound] (PMID 8930175)
- CES2 protein results in increased chemical synthesis of the compound (PMID 8930175)
- CES2 protein results in increased hydrolysis of the compound (PMID 8930175, 9169443)
- Cocaine inhibits the reaction [CES2 protein results in increased chemical synthesis of the compound] (PMID 8930175)
- Cocaine inhibits the reaction [CES2 protein results in increased hydrolysis of the compound] (PMID 8930175)

Compound: 6-O-monoacetylmorphine (MeSH C026979)
